dml (ZFIN:ZDB-GENE-070117-2009)
Organism: Danio rerio
Type: Gene Ontology causal activity model

Annotated activities:
- ZDB-GENE-070117-2009 acts causally upstream of or within bone morphogenesis [PMID 24173565]
- ZDB-GENE-070117-2009 acts causally upstream of or within anal fin morphogenesis [PMID 24173565]